Organism: Mus musculus
Source: miRTarBase
Content: experimentally tested microRNA to target interactions; genes are those of the organism named

Weak evidence from HITS-CLIP, PMID 21258322 (5):
Ybx1, Hltf, Nkain3, Thrb, Gid4

Weak evidence from HITS-CLIP, PMID 23142080 (3):
Arl4a, Dapk1, Tfap2b

Weak evidence from HITS-CLIP, PMID 23597149 (1):
Ppp1r1c

Weak evidence from HITS-CLIP, PMID 25083871 (11):
- Ybey (ybeY metallopeptidase)
- Map3k1 (mitogen-activated protein kinase kinase kinase 1)
- Rlig1 (RNA 5'-phosphate and 3'-OH ligase 1)
- Tbc1d24 (TBC1 domain family, member 24)
- Sim1 (single-minded family bHLH transcription factor 1)
- Setd7 (SET domain containing (lysine methyltransferase) 7)
- Tirap (toll-interleukin 1 receptor (TIR) domain-containing adaptor protein)
- Krtap9-20 (keratin associated protein 9-20)
- Cdc37 (cell division cycle 37)
- 4930563E22Rik (RIKEN cDNA 4930563E22 gene)
- Veph1 (ventricular zone expressed PH domain-containing 1)

microRNA: mmu-miR-465b-5p
